SynGO synapse annotation of Exoc4
GO-CAM causal activity model. Organism: Rattus norvegicus.
Rationale: SEC8 binds to SAP102 via its C-term PDZ-binding domain. Overexpression of deletion mutant of SEC8 lacking its 4 amino acid C-term PDZ-binding domain was used as dominant negative approach. Fig. 7 shows that hippocampal neurons transfected with Sec8delta4 have lower intensity of NR2B fluorescence and concomitant lower mEPSC amplitude (mIPSC amplitudes unaffected). Experimental description: No info on species used to culture hippocampal neurons. All other assays (fractionation, biochemistry) in the paper use Sprague Dawley rat brains.

Annotated activities:
1. activity of Exoc4 [PMID 12738960]
   part of: regulation of neurotransmitter receptor localization to postsynaptic specialization membrane [PMID 12738960]

Gene products: Exoc4